Pathway figure: Protein–protein interaction (PPI) network of the set of DEGs/DEPs identified in the overrepresented GO Immune System Process terms
Paper: Potential Role of Rainbow Trout Erythrocytes as Mediators in the Immune Response Induced by a DNA Vaccine in Fish. Sara Puente-Marin, et al. Vaccines (Basel). 2019 Sep;7(3):60. PMC6789471, F4
Candidate Homo sapiens genes, from OCR of the figure and alias matching: WIPF2, TOB2, PYCARD, RNF4, ACTR2, KMT2D, PTK2, NCF4, DUSP22, PIK3R2, MAP2K7, TRIM25, PRKCA, ARNT, RNF31, CDC37, MYC, JUN, CALR, TNFSF11, MAFB, HCK, LGMN, PSMB3, PSMD4, PSMC3, IK, DACT2, FADD, AP2S1, TRB, BRAF, PTPN2, CACNB3, PSMD7

Caption: The protein–protein interaction (PPI) network of the set of DEGs/DEPs identified in the overrepresented GO Immune System Process terms. PPI networks were constructed using the STRING software. (A) The PPI network of identified DEGs from the HK-RBC transcriptome profile. (B) The PPI network of identified DEGs from the PB-RBC transcriptome profile. (C) The PPI network of identified DEPs from the PB-RBC proteome profile. Nodes represent proteins, while edges denote the interactions between 2 proteins. Different line colors represent the evidence types used in predicting the associations: gene fusion (red), gene neighborhood (green), gene co-occurrence (blue), co-expression (black), from curated databases (teal), experimentally text-mining (yellow), determined (purple), or protein homology (lilac). The PPI enrichment p-value was < 1.0−16 for the 3 networks represented. Red nodes denote proteins implicated in (A) the Fc receptor signaling pathway (GO:0038093), (B) antigen processing and presentation of peptide antigen via MHC class I (GO:0002474), and (C) antigen processing and presentation of exogenous peptide antigen (GO:0002478). Blue nodes denote proteins implicated in (A) T cell receptor signaling pathway (GO:0050852), (B) antigen processing and presentation of exogenous peptide antigen (GO:0002478), and (C) regulation of hemopoiesis (GO:1903706). Green nodes denote proteins implicated in the regulation of myeloid leukocyte differentiation (GO:0002761).
